# BNI1-related protein 1
KEGG ortholog K17971
Symbol: BNR1

## Pathways
* MAPK signaling pathway - yeast (map04011)

## Functional classification
* KEGG Orthology (KO) > Brite Hierarchies > Protein families: genetic information processing > Mitochondrial biogenesis
* Mitochondrial biogenesis > Mitochondrial quality control factors > Mitochondrial dynamics > Actin cytoskeleton organization

## Genes in model organisms
* Saccharomyces cerevisiae (budding yeast): BNR1
* Schizosaccharomyces pombe (fission yeast): fus1

## Cross-references
* GO: 0005522

## References
* Imamura H et al. Bni1p and Bnr1p: downstream targets of the Rho family small G-proteins which interact with profilin and regulate actin cytoskeleton in Saccharomyces cerevisiae. EMBO J 16:2745-55 (1997) PMID:9184220
